Reaction: (E)-feruloyl-CoA (MNXM1369395) + ADP (MNXM40333) + phosphate (MNXM9) = ATP (MNXM3) + (E)-ferulate (MNXM573) + CoA (MNXM727276)
Mass and charge balanced.

The same reaction in each source database:
- Rhea: (E)-ferulate + ATP + CoA = (E)-feruloyl-CoA + ADP + phosphate

Names: trans-feruloyl-CoA synthase
EC numbers: 6.2.1.34 (trans-feruloyl-CoA synthase)
Source identifiers: Rhea 19389
MetaNetX MNXR166020
